Pathway: AMP biosynthesis via de novo pathway
Organism: Maridesulfovibrio salexigens (strain ATCC 14822 / DSM 2638 / NCIMB 8403 / VKM B-1763) (Desulfovibrio salexigens)

Class: Purine metabolism

Sub-pathway: AMP from IMP
Step 1 of 2: Adenylosuccinate synthetase, gene purA (Desal_1460), UniProt C6BRT2, EC 6.3.4.4
  IMP + L-aspartate + GTP = N(6)-(1,2-dicarboxyethyl)-AMP + GDP + phosphate + 2 H(+) [RHEA:15753]
  Cofactors: Mg(2+)
  Location: Cytoplasm
  Evidence for the pathway: by sequence model
